VPS72 (SGD:S000002893)
Organism: Saccharomyces cerevisiae S288C
Type: Gene Ontology causal activity model

Annotated activities:
- VPS72 has histone binding; input HTZ1 [physical interaction: PMID 16299513]
- VPS72 acts in chromatin remodeling [mutant phenotype: PMID 23580526]
Other statements:
- VPS72 (located in cytoplasm) [high throughput direct assay: PMID 11914276]
- VPS72 (located in nucleus) [high throughput direct assay: PMID 14562095]
- VPS72 (part of Swr1 complex) [direct assay: PMID 16299513]